A KEGG ortholog group

[Reactions catalysed]
  UDP-alpha-D-galactose <=> UDP-alpha-D-galactofuranose (R00505)

[Pathways]
  Galactose metabolism (map00052)
  Amino sugar and nucleotide sugar metabolism (map00520)
  Metabolic pathways (map01100)
  Biosynthesis of nucleotide sugars (map01250)

[Modules]
  UDP-Galf biosynthesis, UDP-Glc => UDP-Galf (M01004)

[Functional classification]
  Enzymes > 5. Isomerases > 5.4  Intramolecular transferases > 5.4.99  Transferring other groups > 5.4.99.9  this ortholog

This ortholog is UDP-galactopyranose mutase.
KEGG ortholog K28214
Symbol: UGM
EC: 5.4.99.9

[Cross-references]
  COG: COG1232
  GO: 0008767

[References]
  Bakker H et al. Identification and partial characterization of two eukaryotic UDP-galactopyranose mutases. Biol Chem 386:657-61 (2005) PMID:16207086
